methylthiopropanonate degradation II (demethylation) (MetaCyc pathway; reactions matched in BKMS-react)

1. 3-(methylsulfanyl)propanoate + tetrahydrofolate = 3-sulfanylpropanoate + 5-methyltetrahydrofolate
   enzyme:  (EC 2.1.1)
   note: natural substrates
   ids: MetaCyc RXN-9738
Gene names in square brackets are Swiss-Prot proteins with that EC number.